phoP to phoR operon
Bacillus subtilis 168, SubtiWiki

Genes in order:
1. phoP (BSU_29110): two-component response regulator (OmpR family)
2. phoR (BSU_29100): two-component sensor kinase

Repressed by: ccpA, scoC
Activated by: phoP
Sigma factor: sigA, sigB, sigE
